Compound: meta-Substituted 3-methoxybenzene-1,2-diol
KEGG compound C23060

## Reactions
* 2 meta-Substituted 3-methoxybenzene-1,2-diol + Oxygen <=> 2 meta-Substituted 3-methoxy-1,2-benzoquinone + 2 H2O (R13522, EC 1.14.18.13)
